FZD7
Type: protein
Organism: Homo sapiens
Identifier: O75084
Protein name: Frizzled-7

Curated causal relations that act on it:
WNT11 (Protein Wnt-11) up-regulates the activity of FZD7 by binding.
  Evidence (PMID 10862746; Drosophila melanogaster): Consistent with this, xfz7 biochemically and functionally interacts with xwnt11

WNT3 (Proto-oncogene Wnt-3) up-regulates the activity of FZD7 by binding.
  Evidence (PMID 18313787; Homo sapiens, HuH-7 cell): These experiments suggest that activation of the Wnt/β-catenin pathway by Wnt3 is mediated in part through FZD7 in HCC cells.

WNT7A (Protein Wnt-7a) up-regulates the activity of FZD7 by binding.
  Evidence (PMID 23290138): Wnt7a-Fzd7 signaling stimulates symmetric stem cell divisions
  Evidence (PMID 22944199; Homo sapiens, muscle, skeletal muscle): Analysis of the expression of the fzd receptors during somitogenesis demonstrated that fzd7 is expressed in the hypaxial region of the somite, suggesting an interaction with wnt7a.
  Evidence (PMID 23290138; Homo sapiens, satellite cell, skeletal muscle): Our previous work has demonstrated that ligation of Wnt7a to Fzd7 activates the planar cell polarity (PCP) pathway […] Therefore, we conclude that the Fzd7/Sdc4 co-receptor complex binds both Wnt7a and FN.

Wnt (protein family: WNT10B, WNT7A, WNT9A, WNT9B, WNT11, WNT1, WNT2, WNT5A, WNT3, WNT3A, WNT4, WNT7B, WNT2B, WNT8B, WNT10A, WNT8A, WNT5B, WNT16, WNT6) up-regulates the activity of FZD7 by binding.
  Evidence (PMID 18313787; Homo sapiens, HuH-7 cell): These experiments suggest that activation of the Wnt/β-catenin pathway by Wnt3 is mediated in part through FZD7 in HCC cells.

hsa-miR-1-3p (microRNA) represses the expression of FZD7 by post transcriptional regulation.
  Evidence (PMID 26497855; Homo sapiens, MCF-7 cell): Our data indicate that miR-1 down-regulates breast CSC stemness, proliferation and migration by targeting the Frizzled 7 and TNKS2 to inhibit the Wnt/β-catenin signaling.

hsa-miR-199a-5p (microRNA) represses the expression of FZD7 by post transcriptional regulation.
  Evidence (PMID 25313882; Homo sapiens, SMMC-7721 cell): These results suggested that miR-199a could significantly suppress the expression of FZD7 through targeting the 3'UTR of its mRNA.

hsa-miR-23b-3p (microRNA) represses the expression of FZD7 by post transcriptional regulation.
  Evidence (PMID 22109528; Homo sapiens, HCT-116 cell): MiR-23b, which is downregulated in human colon cancer samples, potently mediates the multiple steps of metastasis, including tumour growth, invasion and angiogenesis in vivo .   Mutation of the putative miR-23b site(s) in the 3′-UTR of FZD7, MAP3K1 (MEKK1), PAK2, TGFβR2, RRAS2 or uPA resulted in an abrogated responsiveness to miR-23b.

hsa-miR-27b-5p (microRNA) represses the expression of FZD7 by post transcriptional regulation.
  Evidence (PMID 26780940; Homo sapiens, AGS cell): The results showed that both the mRNA and protein expression of FZD7 that was upregulated by H. pylori infection was significantly decreased by miR-27b overexpression in AGS and BGC-823 cells. Taken together, these results demonstrated that miR-27b regulated FZD7 expression.

hsa-miR-542-3p (microRNA) represses the expression of FZD7 by post transcriptional regulation.
  Evidence (PMID 27815069; Homo sapiens, Hep-G2 cell): These results strongly indicated that miR-542-3p inhibited HCC cell growth by targeting the Wnt signaling pathway and by directly inhibiting FZD7.

hsa-miR-613 (microRNA) represses the expression of FZD7 by post transcriptional regulation.
  Evidence (PMID 26703210; Homo sapiens, PC-3 cell): Overall, these results indicate that miR-613 negatively regulates Fzd7 expression in prostate cancer cells.